Ornithine transcarbamoylase complex, argFFF variant
Organism: Escherichia coli K-12
Complex Portal accession: CPX-5627
Assembly: Homotrimer

Catalyzes the first reaction in the urea cycle, in which l-ornithine is carbamoylated via transfer of the carbamoyl group from carbamoyl phosphate (CP) to form citrulline. Required for arginine biosynthesis.

Properties: Trimeric structure with the active sites located at the interface between the protein monomers. The trimer appears to be the smallest structural element that is stable, has enzyme activity and can build more complex enzyme assemblies. OTCase has a compulsory ordered mechanism with CP the first substrate to bind and phosphate the last product released. Zinc is an allosteric regulator of the substrate-bound enzyme and a competitive inhibitor of the free enzyme. Zinc-induced ornithine co-operativity is potentially caused by direct competition between L-ornithine and zinc for the same site. Some Enterobacteriaceae have two structural genes (argF and argI) for ornithine carbamoyltransferase. The two gene products interact to form a family of four functional isoenzymes, respectively designated FFF (CPX-5627), FFI (CPX-5626), FII (CPX-2625), and III (CPX-5624).

Gene Ontology: ornithine carbamoyltransferase activity (GO:0004585); arginine biosynthetic process via ornithine (GO:0042450); citrulline biosynthetic process (GO:0019240)

Components:
1. zinc(2+) (CHEBI:29105), 3 copies
2. argF (Ornithine carbamoyltransferase subunit F, UniProt P06960), 3 copies

EC: 2.1.3.3
Rhea reactions: RHEA:19513
Evidence: biological system reconstruction evidence based on paralogy evidence used in manual assertion (ECO:0005546)